MNXR203454: reaction in the MetaNetX namespace

Reaction: UDP (MNXM1102128) + H(+) (MNXM1) + mogroside IIE (MNXM747893) = UDP-alpha-D-glucose (MNXM1364019) + mogroside IE (MNXM745669)
Mass and charge balanced.
Compounds:
- UDP (MNXM1102128; chebi:58223), C9H11N2O12P2, charge -3, SMILES O=C1C=CN([C@@H]2O[C@H](COP(=O)([O-])OP(=O)([O-])[O-])[C@@H](O)[C@H]2O)C(=O)N1
- H(+) (MNXM1; mnx:PROTON), H, charge 1, SMILES [H+]
- mogroside IIE (MNXM747893; chebi:145198), C42H72O14, charge 0, SMILES C[C@H](CC[C@@H](O[C@@H]1O[C@H](CO)[C@@H](O)[C@H](O)[C@H]1O)C(C)(C)O)[C@H]1CC[C@@]2(C)[C@@H]3CC=C4[C@@H](CC[C@H](O[C@@H]5O[C@H](CO)[C@@H](O)[C@H](O)[C@H]5O)C4(C)C)[C@]3(C)[C@H](O)C[C@]12C
- UDP-alpha-D-glucose (MNXM1364019; chebi:58885), C15H22N2O17P2, charge -2, SMILES O=C1C=CN([C@@H]2O[C@H](COP(=O)([O-])OP(=O)([O-])O[C@H]3O[C@H](CO)[C@@H](O)[C@H](O)[C@H]3O)[C@@H](O)[C@H]2O)C(=O)N1
- mogroside IE (MNXM745669; chebi:138975), C36H62O9, charge 0, SMILES C[C@H](CC[C@@H](O)C(C)(C)O)[C@H]1CC[C@@]2(C)[C@@H]3CC=C4[C@@H](CC[C@H](O[C@@H]5O[C@H](CO)[C@@H](O)[C@H](O)[C@H]5O)C4(C)C)[C@]3(C)[C@H](O)C[C@]12C

The same reaction in each source database:
- Rhea 81887: mogroside IE + UDP-alpha-D-glucose = mogroside IIE + UDP + H(+)
